nitrophenylphosphate
Mus musculus, Comparative Toxicogenomics Database, MeSH C008644

Interactions in context:
- PGP protein results in decreased phosphorylation of nitrophenylphosphate analog (PMID 24338473)
